(+)-alpha-Barbatene
KEGG compound C19740

Properties:
- Formula: C15H24
- Exact mass: 204.1878
- Mol weight: 204.35

Reactions:
- trans,trans-Farnesyl diphosphate <=> (+)-alpha-Barbatene + Diphosphate (R09614, EC 4.2.3.69)

Pathways:
- Sesquiterpenoid and triterpenoid biosynthesis (map00909)

Classification:
- Phytochemical compounds > Terpenoids > Sesquiterpenoids (C15) > Others

Cross-references:
- PubChem: 135626207
- KNApSAcK: C00007243
